Organism: Clostridium tetani (strain Massachusetts / E88)

Sub-pathway: UMP from uracil
Step 1 of 1: Uracil phosphoribosyltransferase, gene upp (CTC_00308), UniProt Q898X9, EC 2.4.2.9
  UMP + diphosphate = 5-phospho-alpha-D-ribose 1-diphosphate + uracil [RHEA:13017]
  Cofactors: Mg(2+)
  Regulation: Allosterically activated by GTP.
  Function: Catalyzes the conversion of uracil and 5-phospho-alpha-D-ribose 1-diphosphate (PRPP) to UMP and diphosphate.
  Evidence for the pathway: by sequence model

Sub-pathway: UMP from uridine
Step 1 of 1: Uridine kinase, gene udk (CTC_01064), UniProt Q896E3, EC 2.7.1.48
  uridine + ATP = UMP + ADP + H(+) [RHEA:16825]
  cytidine + ATP = CMP + ADP + H(+) [RHEA:24674]
  Location: Cytoplasm
  Evidence for the pathway: by sequence model

Pathway: UMP biosynthesis via salvage pathway (pyrimidine metabolism) in Clostridium tetani (strain Massachusetts / E88).
